Triglyceride biosynthetic process 3 (Mouse)
Organism: Mus musculus
Type: Gene Ontology causal activity model
Derived from: gomodel:R-HSA-75109

Steps, upstream to downstream:
1. lipid binding, enabled by Rbp2 [direct assay, mutant phenotype: PMID 32195347]
   input: 2-monoglyceride [PMID 32195347]
   occurs in: cytosol (part of enterocyte (part of small intestine)) [PMID 25992653]
   is causally upstream of, positive effect (+) step 2 (Mogat2 2-acylglycerol O-acyltransferase activity) [mutant phenotype: PMID 32195347]

2. 2-acylglycerol O-acyltransferase activity, enabled by Mogat2 [direct assay: PMID 12576479]
   occurs in: endoplasmic reticulum membrane (part of enterocyte (part of small intestine)) [PMID 19049983]
   part of: triglyceride biosynthetic process [PMID 14966132]
   provides input for step 3 (Dgat1 diacylglycerol O-acyltransferase activity)

3. diacylglycerol O-acyltransferase activity, enabled by Dgat1 [direct assay: PMID 11481335]
   occurs in: endoplasmic reticulum membrane (part of enterocyte (part of small intestine)) [PMID 19049983]
   part of: triglyceride biosynthetic process [PMID 11481335]

Gene products: Dgat1, Mogat2, Rbp2